Reaction: a metarhodopsin II (MNXM12240) + a retinoid-binding protein (MNXM97200) = Apo-Rhodopsin-Rh1 (MNXM726498) + an all-trans-3-hydroxyretinal-[retinoid-binding protein] (MNXM97447)
Not balanced or not checked.
Compounds:
- a metarhodopsin II (MNXM12240; metacycM:Metarhodopsins-II), C26H38N2O2*2, charge 0, SMILES [*]N[C@@H](CCCC/N=C/C=C(C)/C=C/C=C(C)/C=C/C1=C(C)CCCC1(C)C)C(=O)O[*]
- a retinoid-binding protein (MNXM97200; metacycM:Retinoid-binding-proteins)
- Apo-Rhodopsin-Rh1 (MNXM726498; seedM:cpd22382), C6H13N2O2*2, charge 1, SMILES [*]N[C@@H](CCCC[NH3+])C(=O)O[*]
- an all-trans-3-hydroxyretinal-[retinoid-binding protein] (MNXM97447; metacycM:All-trans-3-hydroxyretinal-RBPs), C20H28O2*, charge 0, SMILES [*]~O=C/C=C(C)/C=C/C=C(C)/C=C/C1=C(C)CC(O)CC1(C)C

The same reaction in each source database:
- ModelSEED: Metarhodopsins-II + Retinoid-binding-proteins = All-trans-3-hydroxyretinal-RBPs + Apo-Rhodopsin-Rh1

Names: RXN-13365.c

Source identifiers: ModelSEED rxn23622
MetaNetX MNXR176680
